Curated chemical-gene interactions, Comparative Toxicogenomics Database
Organism: Anguilla anguilla

Interactions in context:
- the compound inhibits the reaction [AQP3 protein results in increased transport of Water] (PMID 19684221)

Compound: Zinc (MeSH D015032)
